Pathway: pentose phosphate pathway
Organism: Acinetobacter baumannii (strain ATCC 17978 / DSM 105126 / CIP 53.77 / LMG 1025 / NCDC KC755 / 5377)

Class: Carbohydrate degradation

Sub-pathway: D-ribose 5-phosphate from D-ribulose 5-phosphate (non-oxidative stage)
Step 1 of 1: Ribose-5-phosphate isomerase A, gene rpiA (A1S_1915), UniProt A3M5Z8, EC 5.3.1.6
  aldehydo-D-ribose 5-phosphate = D-ribulose 5-phosphate [RHEA:14657]
  Evidence for the pathway: by sequence model
